stn1 (ZFIN:ZDB-GENE-040426-1390)
Organism: Danio rerio
Type: Gene Ontology causal activity model

Annotated activities:
- stn1 acts causally upstream of or within vasculature development [mutant phenotype: PMID 27432940]